EC 5.4.99.26: tRNA pseudouridine(65) synthase

Reaction catalysed:
- uridine(65) in tRNA = pseudouridine(65) in tRNA
Comments:
- TruC specifically modifies uridines at positions 65 in tRNA.
Class: Isomerases (EC 5.-.-.-) > Intramolecular transferases (EC 5.4.-.-) > Transferring other groups (EC 5.4.99.-)
Rhea reactions: uridine(65) in tRNA = pseudouridine(65) in tRNA (RHEA:42536)

Swiss-Prot proteins (14 in 14 organisms):
- Escherichia coli (strain K12): truC (P0AA41)
- Escherichia coli O157:H7: truC (Q8X6T6)
- Escherichia coli O6:H1 (strain CFT073 / ATCC 700928 / UPEC): truC (Q8FEF9)
- Haemophilus ducreyi (strain 35000HP / ATCC 700724): truC (P59840)
- Haemophilus influenzae (strain ATCC 51907 / DSM 11121 / KW20 / Rd): truC (P44197)
- Pasteurella multocida (strain Pm70): truC (Q9CNF3)
- Pectobacterium carotovorum subsp. carotovorum (Erwinia carotovora subsp. carotovora): truC (Q47417)
- Salmonella typhi: truC (Q8Z439)
- Salmonella typhimurium (strain LT2 / SGSC1412 / ATCC 700720): truC (Q8ZMD5)
- Shigella flexneri: truC (P0AA42)
- Vibrio cholerae serotype O1 (strain ATCC 39315 / El Tor Inaba N16961): truC (Q9KTL4)
- Vibrio parahaemolyticus serotype O3:K6 (strain RIMD 2210633): truC (Q87MD4)
- Vibrio vulnificus (strain CMCP6): truC (Q8DBG5)
- Yersinia pestis: truC (Q8ZH72)
